6-O-methyl-N-deacetylisoipecoside aglycon (cpd33288) in ModelSEED biochemistry

formula C20H26NO6, charge 1, mass 376.428; SMILES C=C[C@H]1[C@H](O)OC=C(C(=O)OC)[C@H]1C[C@@H]1[NH2+]CCc2cc(OC)c(O)cc21; InChIKey KOBLTMOWUOJKTH-ZWBYBESUSA-O

MetaCyc CPD-14813

Formed in:
- H2O + 6-O-methyl-N-deacetylisoipecoside => D-Glucose + 6-O-methyl-N-deacetylisoipecoside aglycon (rxn44154)
Consumed in:
- S-Adenosyl-L-methionine + 6-O-methyl-N-deacetylisoipecoside aglycon <=> S-Adenosyl-homocysteine + H+ + 6,7-O,O-dimethyl-N-deacetylisoipecoside aglycon (rxn44500)